Lanosterol biosynthesis in Candida albicans (strain SC5314 / ATCC MYA-2876) (Yeast)

Class: Terpene metabolism

Sub-pathway: lanosterol from farnesyl diphosphate
Step 1 of 3: Squalene synthase ERG9, gene ERG9 (CAALFM_C208610WA), UniProt A0A1D8PI71, EC 2.5.1.21
  2 (2E,6E)-farnesyl diphosphate + NADPH + H(+) => squalene + 2 diphosphate + NADP(+) [RHEA:32295]
  2 (2E,6E)-farnesyl diphosphate + NADH + H(+) => squalene + 2 diphosphate + NAD(+) [RHEA:32299]
  Cofactors: Mg(2+)
  Location: Endoplasmic reticulum membrane; Single-pass membrane protein. Microsome
  Function: Squalene synthase; part of the third module of ergosterol biosynthesis pathway that includes the late steps of the pathway (By similarity). ERG9 produces squalene from 2 farnesyl pyrophosphate moieties (By similarity). The third module or late pathway involves the ergosterol synthesis itself through consecutive reactions that mainly occur in the endoplasmic reticulum (ER) membrane. Firstly, the squalene synthase ERG9 catalyzes the condensation of 2 farnesyl pyrophosphate moieties to form squalene, which is the precursor of all steroids. Squalene synthase is crucial for balancing the incorporation of farnesyl diphosphate (FPP) into sterol and nonsterol isoprene synthesis. Secondly, the squalene epoxidase ERG1 catalyzes the stereospecific oxidation of squalene to (S)-2,3-epoxysqualene, which is considered to be a rate-limiting enzyme in steroid biosynthesis. Then, the lanosterol synthase ERG7 catalyzes the cyclization of (S)-2,3 oxidosqualene to lanosterol, a reaction that forms the sterol core. In the next steps, lanosterol is transformed to zymosterol through a complex process involving various demethylation, reduction and desaturation reactions. The lanosterol 14-alpha-demethylase ERG11 (also known as CYP51) catalyzes C14-demethylation of lanosterol to produce 4,4'-dimethyl cholesta-8,14,24-triene-3-beta-ol, which is critical for ergosterol biosynthesis. The C-14 reductase ERG24 reduces the C14=C15 double bond of 4,4-dimethyl-cholesta-8,14,24-trienol to produce 4,4-dimethyl-cholesta-8,24-dienol. 4,4-dimethyl-cholesta-8,24-dienol is substrate of the C-4 demethylation complex ERG25-ERG26-ERG27 in which ERG25 catalyzes the three-step monooxygenation required for the demethylation of 4,4-dimethyl and 4alpha-methylsterols, ERG26 catalyzes the oxidative decarboxylation that results in a reduction of the 3-beta-hydroxy group at the C-3 carbon to an oxo group, and ERG27 is responsible for the reduction of the keto group on the C-3. ERG28 has a role as a scaffold to help anchor ERG25, ERG26 and ERG27 to the endoplasmic reticulum and ERG29 regulates the activity of the iron-containing C4-methylsterol oxidase ERG25. Then, the sterol 24-C-methyltransferase ERG6 catalyzes the methyl transfer from S-adenosyl-methionine to the C-24 of zymosterol to form fecosterol. The C-8 sterol isomerase ERG2 catalyzes the reaction which results in unsaturation at C-7 in the B ring of sterols and thus converts fecosterol to episterol. The sterol-C5-desaturase ERG3 then catalyzes the introduction of a C-5 double bond in the B ring to produce 5-dehydroepisterol. The C-22 sterol desaturase ERG5 further converts 5-dehydroepisterol into ergosta-5,7,22,24(28)-tetraen-3beta-ol by forming the C-22(23) double bond in the sterol side chain. Finally, ergosta-5,7,22,24(28)-tetraen-3beta-ol is substrate of the C-24(28) sterol reductase ERG4 to produce ergosterol (Probable).
  Evidence for the pathway: by similarity
Step 2 of 3: Squalene epoxidase ERG1, gene ERG1 (CAALFM_C108590CA), UniProt Q92206, EC 1.14.14.17
  squalene + reduced [NADPH--hemoprotein reductase] + O2 => (S)-2,3-epoxysqualene + oxidized [NADPH--hemoprotein reductase] + H2O + H(+) [RHEA:25282] PMID:3877503, PMID:6378256, PMID:9161422
  Cofactors: FAD
  Regulation: Activity is completely abolished by Triton X-100, deoxycholate or Cu(2+), and partially inhibited by thiol reagents, rotenone and antimycin A (PubMed:6378256). The allylamine antimycotic agents naftifine and SF 86-327are potent inhibitors and show apparently non-competitive kinetics with respect to the substrate squalene (PubMed:3877503).
  Location: Microsome membrane; Multi-pass membrane protein. Endoplasmic reticulum membrane; Multi-pass membrane protein
  Evidence for the pathway: experimental (PMID:6378256, PMID:9161422)
Step 3 of 3: Lanosterol synthase, gene ERG7 (CAALFM_C202460WA), UniProt Q04782, EC 5.4.99.7
  (S)-2,3-epoxysqualene => lanosterol [RHEA:14621] PMID:2185141
  Location: Lipid droplet. Endoplasmic reticulum membrane; Peripheral membrane protein
  Evidence for the pathway: experimental (PMID:2185141)
